Enzyme: ethyl acetate hydrolase
EC 3.1.1.113
Class: Hydrolases > Acting on ester bonds > Carboxylic-ester hydrolases
Systematic name: ethyl acetate acetohydrolase
Also called: mekB (gene name); estZ (gene name)

Reaction
ethyl acetate + H2O = acetate + ethanol

Reactions in KEGG
Ethyl acetate + H2O <=> Acetate + Ethanol (R12515)

Substrates
ethyl acetate; H2O

Products
acetate; ethanol

Comment
The enzyme, characterized from Pseudomonas strains, is involved in degradation of short chain alkyl methyl ketones.

History
EC 3.1.1.113 created 2019

References
Hasona A et al. Decreasing the level of ethyl acetate in ethanolic fermentation broths of Escherichia coli KO11 by expression of Pseudomonas putida estZ esterase. Appl Environ Microbiol 68:2651-9 (2002) PMID:12039716
Onaca C et al. Degradation of alkyl methyl ketones by Pseudomonas veronii MEK700. J Bacteriol 189:3759-67 (2007) PMID:17351032
